L-idonate degradation (IDNCAT-PWY)

Organism: Pseudomonas aeruginosa PAO1
Source: PAMDB

Proteins
gluconokinase gluconate kinase (PA2321)

Metabolites
Hydrogen ion; ATP; ADP; L-idonate; 5-dehydro-D-gluconate; D-gluconate; D-gluconate 6-phosphate